Regulator: PWP1 (PWP1 homolog, endonuclein)
Species: Homo sapiens
Database: CollecTRI2
Regulator class: candidate transcription cofactor
Content: signed links from curated resources and from text mining of abstracts (ExTRI2); counts in brackets are statements of an increase or a decrease

Activated targets (1):
- CTNNB1 (catenin beta 1): ExTRI2; PMID 33116587

Repressed targets (2):
- STAT3 (signal transducer and activator of transcription 3): ExTRI2 (1 up, 1 down); PMID 25335925
- MST1 (macrophage stimulating 1): ExTRI2; PMID 33116587

Targets with no sign in the literature, given a positive sign by the database's default rules (1):
- POLI (DNA polymerase iota): ExTRI2; PMID 30361412
